Organism: Homo sapiens
Category: Metabolic

## Description
Metabolites of sildenafil are predicted with biotransformer.

## Proteins
Cytochrome P450 3A4 (CYP3A4, P08684)

## Compounds and other labels in the diagram
Liver

## References
PMID 35536252

Pathway: Letermovir Predicted Metabolism Pathway (PW176335)